A biochemical reaction

Equation:
(3R)-3-Hydroxyacyl-[acyl-carrier protein] <=> trans-2,3-Dehydroacyl-[acyl-carrier protein] + H2O

Compounds:
- H2O (C00001, H2O)
- trans-2,3-Dehydroacyl-[acyl-carrier protein] (C00693, C3H2OSR2)
- (3R)-3-Hydroxyacyl-[acyl-carrier protein] (C01271, C3H4O2SR2)

Substrate-product pairs:
- trans-2,3-Dehydroacyl-[acyl-carrier protein] / (3R)-3-Hydroxyacyl-[acyl-carrier protein] (RC00770)

Pathways:
- Fatty acid biosynthesis (map00061)
- Metabolic pathways (map01100)

Name of this reaction: (3R)-3-hydroxyacyl-[acyl-carrier protein] hydro-lyase (trans-2-enoyl-[acyl-carrier protein]-forming)
KEGG reaction R10208

Enzymes:
- 3-hydroxyacyl-[acyl-carrier-protein] dehydratase (EC 4.2.1.59)
- (EC 4.2.1.-)

Orthologs:
- 3-hydroxyacyl-[acyl-carrier protein] dehydratase / trans-2-decenoyl-[acyl-carrier protein] isomerase (fabA, K01716): E. coli fabA
- 3-hydroxyacyl-[acyl-carrier-protein] dehydratase (fabZ, K02372): Arabidopsis AT2G22230, AT5G10160; E. coli fabZ
- UDP-3-O-[3-hydroxymyristoyl] N-acetylglucosamine deacetylase / 3-hydroxyacyl-[acyl-carrier-protein] dehydratase (lpxC-fabZ, K16363)
- 3-hydroxyacyl-thioester dehydratase, animal type (HTD2, K22540): human HTD2
- 3-hydroxyacyl-thioester dehydratase, fungi type (HTD2, K22541): budding yeast HTD2

Comment:
- general reaction

Cross-references:
- RHEA: 13100

References:
- Kastaniotis AJ et al. Mitochondrial fatty acid synthesis, fatty acids and mitochondrial physiology. Biochim Biophys Acta Mol Cell Biol Lipids 1862:39-48 (2017) PMID:27553474
